Type: protein
Organism: Homo sapiens

Curated causal relations that act on it:
1. EGFR (Epidermal growth factor receptor) up-regulates [this protein] by binding.
  Evidence (PMID 11350724; Homo sapiens): Shc exists in three different isoforms, p46shc, p52shc and p66shc which are tyrosine phosphorylated upon egf stimulation and bind to the activated egfr and grb2. Interestingly, while the 46 and 52 kda isoforms increase mitogenic signalling after egf stimulation and are able to transform nih3t3 cells (pelicci et al. 1992), p66shc has no transforming potential and negatively influences egf-induced c-fos transcription

Regulated entity: SHC2
Identifier: P98077
Protein name: SHC-transforming protein 2